COW1, phosphatidylinositol transfer protein COW1 (Arabidopsis thaliana)

Lipid-related gene in the LIPID MAPS Proteome Database (LMP010813). Gene ID 829610. UniProt F4JLE5.

Synonyms: CAN OF WORMS1; COW1; SHORT ROOT HAIR 1; SRH1; T4L20.160; T4L20_160
Alternate names: phosphatidylinositol transfer protein COW1
Summary: Encodes COW1 (can of worms1), a phosphatidylinositol transfer protein essential for root hair tip growth. The N-terminus of the COW1 protein is 32% identical to an essential phosphatidylinositol transfer protein (PITP), the yeast Sec14 protein (sec14p) while the C-terminus is 34.5% identical to a late nodulin of Lotus japonicus, Nlj16. Expression of COW1 complements the growth defect associated with Sec14p dysfunction in yeast. GFP fused to the COW1 protein specifically accumulates at the site of root hair outgrowth.
Disruption Phenotype: Exhibits short branched root hairs. {ECO:0000269 PubMed:15546352, ECO:0000269 PubMed:15728190, ECO:0000269 PubMed:23456248, ECO:0000269 PubMed:9390433}.
Function: Required for transport of secretory proteins from the Golgi complex (By similarity). Catalyzes the transfer of phosphatidylinositol and phosphatidylcholine between membranes in vitro. Plays a role in root hair tip elongation as a key regulator of polarized membrane trafficking. May promote the PtdIns(4,5)P2 synthesis and organization in root hair membrane. {ECO:0000250, ECO:0000269 PubMed:15546352, ECO:0000269 PubMed:15728190, ECO:0000269 PubMed:17335879, ECO:0000269 PubMed:23456248, ECO:0000269 PubMed:9390433}.
Similarity: Belongs to the SFH family. {ECO:0000305}.
Similarity: Contains 1 CRAL-TRIO domain. {ECO:0000255 PROSITE- ProRule:PRU00056}.
Subcellular Location: Golgi apparatus membrane {ECO:0000250}; Peripheral membrane protein {ECO:0000250}. Cell membrane {ECO:0000269 PubMed:15728190}; Peripheral membrane protein {ECO:0000269 PubMed:15728190}.
Tissue Specificity: Predominantly expressed in roots. Detected solely in root trichoblast cell files engaged in root hair growth, hydathodes, shoot apical meristem, and apical cells of the root cap. {ECO:0000269 PubMed:15546352, ECO:0000269 PubMed:15728190}.
GO function: phosphatidylinositol transporter activity (IGI)
GO process: cell tip growth (IMP); phospholipid transport (IGI); protein transport (IEA); root epidermal cell differentiation (IMP); root hair cell tip growth (IMP); root hair elongation (IMP)
GO component: Golgi apparatus (IEA); plasma membrane (IDA); root hair tip (IDA)
Domains: CRAL-TRIO domain; CRAL/TRIO, N-terminal domain; Cellular retinaldehyde binding/alpha-tocopherol transport